Candidate Homo sapiens genes, from OCR of the figure and alias matching: PDK1, PTEN, GSK3B

Caption: Abbreviations: mTORC mechanistic target of rapamycin complex; PI3K phosphatidylinositol kinase; PtdIno Phosphatidylinositol-4,5-bisphosphate 3-kinase; PDK1 Phosphoinositide-dependent kinase-1; PTEN phosphatase and tensin homolog.
Paper: Probing the PI3K/Akt/mTor pathway using 31P-NMR spectroscopy: routes to glycogen synthase kinase 3. Su M. Phyu, et al. Sci Rep. 2016;6:36544. PMC5109916, Figure 1
Pathway figure: Probing the PI3K/Akt/mTor pathway using 31P-NMR spectroscopy: routes to glycogen synthase kinase 3
